A mathematical model (Homo sapiens)

30. C2-2.1: PLC_beta_.G_sub_q_endsub__alpha_.GTP.Ca_super_2_plus__endsuper_ + PIP2 <=> PLC_beta_.G_sub_q_endsub_.GTP.Ca.PIP2
   rate = c1 * ((1 + ratio) * Vmax * s564 * s151 / Km - ratio * Vmax * s567)
   with Km = 5 microMolar, ratio = 4, Vmax = 48 per sec
   KEGG R03435, GO:0004435, GO:0005546
31. C2-1.2: PLC_beta_.Ca.PIP2 => IP3 + DAG + PLC_beta_.Ca_super_2_plus__endsuper_
   rate = c1 * Vmax * s568
   with Vmax = 10 per sec
   EC 3.1.4.11, KEGG R03435, GO:0004435
32. C2-2.2: PLC_beta_.G_sub_q_endsub_.GTP.Ca.PIP2 => DAG + IP3 + PLC_beta_.G_sub_q_endsub__alpha_.GTP.Ca_super_2_plus__endsuper_
   rate = c1 * Vmax * s567
   with Vmax = 48 per sec
   EC 3.1.4.11, KEGG R03435, GO:0004435
33. C1-6: DAG => PC
   rate = c1 * kf * s153
   with kf = 0.15 per sec
   GO:0046340
34. C1-7: IP3 => Inositol
   rate = c1 * kf * s152
   with kf = 2.5 per sec
   GO:0032957
35. C1-8: IP3R + 3 IP3 <=> 3IP3.IP3R
   rate = c1 * (kf * s152 * s152 * s152 * s171 - kb * s173)
   with kf = 0.1 per uM3 per sec, kb = 10 per sec
   GO:0005220
36. D3-1: Ca_super_2_plus__endsuper_ store <=> Ca_super_2_plus__endsuper_
   modifier: 3IP3.IP3R (raises the rate)
   rate = c1 * g * s173 * (s172 - s135)
   with g = 150 per uM per sec
   GO:0005220, GO:0015085
37. D1-2: 2Ca_super_2_plus__endsuper_ .Ca_super_2_plus__endsuper_ trunsp => 2 Ca_super_2_plus__endsuper_ store + Ca_super_2_plus__endsuper_ trunsp
   rate = c1 * kf * s444
   with kf = 1 per sec
   GO:0006816
38. D1-3: CaM + Ca_super_2_plus__endsuper_ <=> Ca_super_2_plus__endsuper_.CaM
   rate = c1 * (kf * s276 * s135 - kb * s277)
   with kf = 10 per uM per sec, kb = 50 per sec
   GO:0005516, GO:0005509
39. D1-4: Ca_super_2_plus__endsuper_.CaM + Ca_super_2_plus__endsuper_ <=> 2Ca_super_2_plus__endsuper_.CaM
   rate = c1 * (kf * s277 * s135 - kb * s278)
   with kf = 10 per uM per sec, kb = 45 per sec
   GO:0005509
40. D1-6: 3Ca_super_2_plus__endsuper_.CaM + Ca_super_2_plus__endsuper_ <=> 4Ca_super_2_plus__endsuper_.CaM
   rate = c1 * (kf * s279 * s135 - kb * s280)
   with kf = 10 per uM per sec, kb = 500 per sec
   GO:0005509
41. D1-5: 2Ca_super_2_plus__endsuper_.CaM + Ca_super_2_plus__endsuper_ <=> 3Ca_super_2_plus__endsuper_.CaM
   rate = c1 * (kf * s278 * s135 - kb * s279)
   with kf = 10 per uM per sec, kb = 170 per sec
   GO:0005509
42. D1-10: 4Ca_super_2_plus__endsuper_.CaM + MLCK <=> MLCK.4Ca_super_2_plus__endsuper_.CaM
   rate = c1 * (kf * s280 * s289 - kb * s295)
   with kf = 10 per uM per sec, kb = 0.01 per sec
   GO:0019901
43. D1-9: 3Ca_super_2_plus__endsuper_.CaM + MLCK <=> MLCK.3Ca_super_2_plus__endsuper_.CaM
   rate = c1 * (kf * s279 * s289 - kb * s294)
   with kf = 10 per uM per sec, kb = 0.01 per sec
   GO:0019901
44. D1-8: 2Ca_super_2_plus__endsuper_.CaM + MLCK <=> MLCK.2Ca_super_2_plus__endsuper_.CaM
   rate = c1 * (kf * s278 * s289 - kb * s293)
   with kf = 0.1 per uM per sec, kb = 0.45 per sec
   GO:0019901
45. D1-7: Ca_super_2_plus__endsuper_.CaM + MLCK <=> MLCK.Ca_super_2_plus__endsuper_.CaM
   rate = c1 * (kf * s277 * s289 - kb * s292)
   with kf = 0.1 per uM per sec, kb = 0.5 per sec
   GO:0019901
46. E1-1: PKC <=> PKC active1
   rate = c1 * (kf * s309 - kb * s310)
   with kf = 1 per sec, kb = 50 per sec
   GO:0007205
47. E1-3: PKC + DAG <=> PKC.DAG
   rate = c1 * (kf * s309 * s153 - kb * s311)
   with kf = 0.0003 per uM per sec, kb = 0.1 per sec
   GO:0005080, GO:0019992, GO:0008426
48. E1-5: PKC.Ca_super_2_plus__endsuper_ <=> PKC active_2
   rate = c1 * (kf * s566 - kb * s314)
   with kf = 1.2705 per sec, kb = 3.5026 per sec
   GO:0007205
49. E1-4: PKC + Ca_super_2_plus__endsuper_ <=> PKC.Ca_super_2_plus__endsuper_
   rate = c1 * (kf * s309 * s135 - kb * s566)
   with kf = 0.3 per uM per sec, kb = 0.5 per sec
   GO:0005509, GO:0005080
50. D2-1.2: Ca_super_2_plus__endsuper_  pump.Ca_super_2_plus__endsuper_ => Ca_super_2_plus__endsuper_ pump + Ca_super_2_plus__endsuper_ ext
   rate = c1 * Vmax * s446
   with Vmax = 4.9 per sec
   GO:0051928
51. D1-1: Ca_super_2_plus__endsuper_ trunsp + 2 Ca_super_2_plus__endsuper_ <=> 2Ca_super_2_plus__endsuper_ .Ca_super_2_plus__endsuper_ trunsp
   rate = c1 * (kf * s135 * s135 * s430 - kb * s444)
   with kf = 30 per uM2 per sec, kb = 3 per sec
   GO:0051928
52. E1-7: PKC.Ca_super_2_plus__endsuper_ + DAG <=> PKC.Ca_super_2_plus__endsuper_.DAG
   rate = c1 * (kf * s566 * s153 - kb * s565)
   with kf = 0.004 per uM per sec, kb = 8.6348 per sec
   GO:0007205, GO:0019992
53. E1-8: PKC.Ca_super_2_plus__endsuper_.DAG <=> PKC active_3
   rate = c1 * (kf * s565 - kb * s324)
   with kf = 1 per sec, kb = 0.1 per sec
   GO:0007205
54. E1-9: PKC active_3 => csa39_degraded
   rate = c1 * kf * s324
   with kf = 4.63e-05 per sec
   GO:0030163
55. E1-6: PKC active_2 => csa36_degraded
   rate = c1 * kf * s314
   with kf = 4.63e-05 per sec
   GO:0030163
56. E1-2: PKC active1 => csa35_degraded
   rate = c1 * kf * s310
   with kf = 4.63e-05 per sec
   GO:0030163
57. D2-1.1: Ca_super_2_plus__endsuper_ pump + Ca_super_2_plus__endsuper_ <=> Ca_super_2_plus__endsuper_  pump.Ca_super_2_plus__endsuper_
   rate = c1 * ((1 + ratio) * Vmax * s432 * s135 / Km - Vmax * ratio * s446)
   with Km = 0.04 microMolar, ratio = 4, Vmax = 4.9 per sec
   GO:0051928
58. E2-1.1.3: PKC active_3 + CPI-17 [cytosol] (s349) <=> PKC active_3.CPI
   rate = c1 * ((1 + ratio) * Vmax * s324 * s349 / Km - Vmax * ratio * s338)
   with Km = 0.0014 microMolar, ratio = 4, Vmax = 3.94 per sec
   EC 2.7.11.13, GO:0005080, GO:0004697
59. E2-1.1.2: PKC active_2 + CPI-17 [cytosol] (s349) <=> PKC active_2.CPI
   rate = c1 * ((1 + ratio) * Vmax * s314 * s349 / Km - ratio * Vmax * s335)
   with Km = 0.0014 microMolar, ratio = 4, Vmax = 3.94 per sec
   EC 2.7.11.13, GO:0005080, GO:0004698
60. E2-1.1.1: PKC active1 + CPI-17 [cytosol] (s349) <=> PKC active_1.CPI
   rate = c1 * ((1 + ratio) * Vmax * s310 * s349 / Km - Vmax * ratio * s332)
   with Km = 0.0014 microMolar, ratio = 4, Vmax = 3.94 per sec
   EC 2.7.11.13, GO:0005080, GO:0004699
61. E2-1.2.3: PKC active_3.CPI => PKC active_3 + CPI-17 [cytosol] (s350)
   rate = c1 * Vmax * s338
   with Vmax = 3.94 per sec
   EC 2.7.11.13, GO:0004697
62. E2-1.2.2: PKC active_2.CPI => PKC active_2 + CPI-17 [cytosol] (s350)
   rate = c1 * Vmax * s335
   with Vmax = 3.94 per sec
   EC 2.7.11.13, GO:0004698
63. E2-1.2.1: PKC active_1.CPI => PKC active1 + CPI-17 [cytosol] (s350)
   rate = c1 * Vmax * s332
   with Vmax = 3.94 per sec
   EC 2.7.11.13, GO:0004699
64. E1-10: CPI-17 [cytosol] (s350) => CPI-17 [cytosol] (s349)
   rate = c1 * kf * s350
   with kf = 0.5 per sec
   GO:0006470
65. E1-11: MYPT1_PPase [cytosol] (s351) + CPI-17 [cytosol] (s350) <=> CPI-17.MYPT1_PPase [cytosol] (s352)
   rate = c1 * (kf * s351 * s350 - kb * s352)
   with kf = 100 per uM per sec, kb = 0.62 per sec
   GO:0017020
66. E1-12: MYPT1_PPase [cytosol] (s351) + CPI-17 [cytosol] (s349) <=> CPI-17.MYPT1_PPase [cytosol] (s355)
   rate = c1 * (kf * s351 * s349 - kb * s355)
   with kf = 0.01 per uM per sec, kb = 0.1 per sec
   GO:0017020
67. E1-13: CPI-17.MYPT1_PPase [cytosol] (s352) => CPI-17.MYPT1_PPase [cytosol] (s355)
   rate = c1 * kf * s352
   with kf = 0.5 per sec
   GO:0006470
68. F2-1.1: Rho-kinase + MLC [cytosol] (s358) <=> Rho-kinase.MLC [cytosol] (s361)
   rate = c1 * ((1 + ratio) * Vmax * s124 * s358 / Km - Vmax * ratio * s361)
   with Km = 4.5099 microMolar, ratio = 16.617, Vmax = 1.28 per sec
   GO:0032027
69. F2-2.1: Rho-kinase + MLC [cytosol] (s359) <=> Rho-kinase.MLC [cytosol] (s362)
   rate = c1 * ((1 + ratio) * Vmax * s124 * s359 / Km - Vmax * ratio * s362)
   with Km = 4.5099 microMolar, ratio = 16.617, Vmax = 1.28 per sec
   GO:0032027
70. F2-1.2: Rho-kinase.MLC [cytosol] (s361) => MLC [cytosol] (s359) + Rho-kinase
   rate = c1 * Vmax * s361
   with Vmax = 1.28 per sec
   EC 2.7.11.1, GO:0004674
71. F2-2.2: Rho-kinase.MLC [cytosol] (s362) => MLC [cytosol] (s360) + Rho-kinase
   rate = c1 * Vmax * s362
   with Vmax = 1.28 per sec
   EC 2.7.11.1, GO:0004674
72. F2-3.1: Rho.GTP.Rho-kinase + MLC [cytosol] (s358) <=> Rho.GTP.Rho-kinase.MLC [cytosol] (s456)
   rate = c1 * ((1 + ratio) * Vmax * s252 * s358 / Km - Vmax * ratio * s456)
   with Km = 2.47 microMolar, ratio = 0.4261, Vmax = 8.66 per sec
   GO:0017049, GO:0032027
73. F2-4.1: Rho.GTP.Rho-kinase + MLC [cytosol] (s359) => Rho.GTP.Rho-kinase.MLC [cytosol] (s449)
   rate = c1 * ((1 + ratio) * Vmax * s252 * s359 / Km - Vmax * ratio * s449)
   with Km = 2.47 microMolar, ratio = 0.4261, Vmax = 8.66 per sec
   GO:0032027, GO:0017049
74. F2-3.2: Rho.GTP.Rho-kinase.MLC [cytosol] (s456) => Rho.GTP.Rho-kinase + MLC [cytosol] (s359)
   rate = c1 * Vmax * s456
   with Vmax = 8.66 per sec
   EC 2.7.11.1, GO:0004674
75. F2-4.2: Rho.GTP.Rho-kinase.MLC [cytosol] (s449) => Rho.GTP.Rho-kinase + MLC [cytosol] (s360)
   rate = c1 * Vmax * s449
   with Vmax = 8.66 per sec
   EC 2.7.11.1, GO:0004674
76. F2-14.1: Rho-kinase + MYPT1_PPase [cytosol] (s351) <=> MYPT1.Rho-kinase [cytosol] (s463)
   rate = c1 * ((1 + ratio) * Vmax * s124 * s351 / Km - Vmax * ratio * s463)
   with Km = 0.18 microMolar, ratio = 0.23288, Vmax = 1.46 per sec
   GO:0019901, GO:0017020
77. F2-14.2: MYPT1.Rho-kinase [cytosol] (s463) => Rho-kinase + MYPT1_PPase [cytosol] (s570)
   rate = c1 * Vmax * s463
   with Vmax = 1.46 per sec
   EC 2.7.11.1, GO:0004674, GO:0017020
78. F2-13.1: Rho.GTP.Rho-kinase + MYPT1_PPase [cytosol] (s351) <=> MYPT1.Rho-kinase [cytosol] (s496)
   rate = c1 * ((1 + ratio) * Vmax * s252 * s351 / Km - Vmax * ratio * s496)
   with Km = 0.1 microMolar, ratio = 0.028278, Vmax = 17.505 per sec
   GO:0019901, GO:0017049, GO:0017020
79. F2-13.2: MYPT1.Rho-kinase [cytosol] (s496) => Rho.GTP.Rho-kinase + MYPT1_PPase [cytosol] (s570)
   rate = c1 * Vmax * s496
   with Vmax = 17.505 per sec
   EC 2.7.11.1, GO:0004674, GO:0017020
80. F2-11.1: MLC [cytosol] (s360) + MYPT1_PPase [cytosol] (s570) <=> MYPT1.MLC [cytosol] (s467)
   rate = c1 * ((1 + ratio) * Vmax * s360 * s570 / Km - Vmax * ratio * s467)
   with Km = 58.099 microMolar, ratio = 28.795, Vmax = 1.95 per sec
   GO:0017018, GO:0032027
81. F2-9.1: MLC [cytosol] (s360) + MYPT1_PPase [cytosol] (s351) <=> MYPT1.MLC [cytosol] (s470)
   rate = c1 * ((1 + ratio) * Vmax * s360 * s351 / Km - Vmax * ratio * s470)
   with Km = 16 microMolar, ratio = 7.5865, Vmax = 9.317 per sec
   GO:0017018, GO:0032027
82. F2-12.1: MLC [cytosol] (s359) + MYPT1_PPase [cytosol] (s570) <=> MYPT1.MLC [cytosol] (s477)
   rate = c1 * ((1 + ratio) * Vmax * s359 * s570 / Km - Vmax * ratio * s477)
   with Km = 58.099 microMolar, ratio = 28.795, Vmax = 1.95 per sec
   GO:0017018, GO:0032027
83. F2-10.1: MLC [cytosol] (s359) + MYPT1_PPase [cytosol] (s351) <=> MYPT1.MLC [cytosol] (s480)
   rate = c1 * ((1 + ratio) * Vmax * s351 * s359 / Km - Vmax * ratio * s480)
   with Km = 16 microMolar, ratio = 7.5865, Vmax = 9.317 per sec
   GO:0017018, GO:0032027
84. F2-11.2: MYPT1.MLC [cytosol] (s467) => MLC [cytosol] (s359) + MYPT1_PPase [cytosol] (s570)
   rate = c1 * Vmax * s467
   with Vmax = 1.95 per sec
   EC 3.1.3.53, KEGG R03151, GO:0050115
85. F2-9.2: MYPT1.MLC [cytosol] (s470) => MLC [cytosol] (s359) + MYPT1_PPase [cytosol] (s351)
   rate = c1 * Vmax * s470
   with Vmax = 9.317 per sec
   EC 3.1.3.53, KEGG R03151, GO:0050115
86. F2-12.2: MYPT1.MLC [cytosol] (s477) => MLC [cytosol] (s358) + MYPT1_PPase [cytosol] (s570)
   rate = c1 * Vmax * s477
   with Vmax = 1.95 per sec
   EC 3.1.3.53, KEGG R03151, GO:0050115
87. F2-10.2: MYPT1.MLC [cytosol] (s480) => MLC [cytosol] (s358) + MYPT1_PPase [cytosol] (s351)
   rate = c1 * Vmax * s480
   with Vmax = 9.317 per sec
   EC 3.1.3.53, KEGG R03151, GO:0050115
88. F1-1: MYPT1_PPase [cytosol] (s570) => MYPT1_PPase [cytosol] (s351)
   rate = c1 * kf * s570
   with kf = 0.2 per sec
   GO:0017020, GO:0006470
89. F2-7.1: MLC [cytosol] (s358) + MLCK <=> MLCK.MLC [cytosol] (s487)
   rate = c1 * ((1 + ratio) * Vmax * s289 * s358 / Km - Vmax * ratio * s487)
   with Km = 148.08 microMolar, ratio = 39.349, Vmax = 3.67 per sec
   GO:0032027, GO:0019901
90. F2-8.1: MLC [cytosol] (s359) + MLCK <=> MLCK.MLC [cytosol] (s491)
   rate = c1 * ((1 + ratio) * Vmax * s289 * s359 / Km - Vmax * ratio * s491)
   with Km = 148.08 microMolar, ratio = 39.349, Vmax = 3.67 per sec
   GO:0032027, GO:0019901
91. F2-7.2: MLCK.MLC [cytosol] (s487) => MLC [cytosol] (s359) + MLCK
   rate = c1 * Vmax * s487
   with Vmax = 3.67 per sec
   EC 2.7.11.18, KEGG R03150, GO:0004687
92. F2-8.2: MLCK.MLC [cytosol] (s491) => MLC [cytosol] (s360) + MLCK
   rate = c1 * Vmax * s491
   with Vmax = 3.67 per sec
   EC 2.7.11.18, KEGG R03150, GO:0004687
93. F2-5.1.1: MLC [cytosol] (s358) + MLCK.Ca_super_2_plus__endsuper_.CaM <=> MLCK.Ca_super_2_plus__endsuper_.CaM.MLC [cytosol] (s551)
   rate = c1 * ((1 + ratio) * Vmax * s292 * s358 / Km - Vmax * ratio * s551)
   with Km = 10.019 microMolar, ratio = 1.7299, Vmax = 3.67 per sec
   GO:0032027, KEGG R03150
94. F2-5.2.1: MLC [cytosol] (s358) + MLCK.2Ca_super_2_plus__endsuper_.CaM <=> MLCK.2Ca_super_2_plus__endsuper_.CaM.MLC [cytosol] (s539)
   rate = c1 * ((1 + ratio) * Vmax * s293 * s358 / Km - Vmax * ratio * s539)
   with Km = 10.019 microMolar, ratio = 1.7299, Vmax = 3.67 per sec
   GO:0032027, KEGG R03150
95. F2-5.3.1: MLC [cytosol] (s358) + MLCK.3Ca_super_2_plus__endsuper_.CaM <=> MLCK.3Ca_super_2_plus__endsuper_.CaM.MLC [cytosol] (s520)
   rate = c1 * ((1 + ratio) * Vmax * s294 * s358 / Km - Vmax * ratio * s520)
   with Km = 10.019 microMolar, ratio = 1.7299, Vmax = 3.67 per sec
   GO:0032027, KEGG R03150
96. F2-5.4.1: MLC [cytosol] (s358) + MLCK.4Ca_super_2_plus__endsuper_.CaM <=> MLCK.4Ca_super_2_plus__endsuper_.CaM.MLC [cytosol] (s513)
   rate = c1 * ((1 + ratio) * Vmax * s295 * s358 / Km - Vmax * ratio * s513)
   with Km = 10.019 microMolar, ratio = 1.7299, Vmax = 3.67 per sec
   GO:0032027, KEGG R03150
97. F2-6.1.1: MLC [cytosol] (s359) + MLCK.Ca_super_2_plus__endsuper_.CaM <=> MLCK.Ca_super_2_plus__endsuper_.CaM.MLC [cytosol] (s546)
   rate = c1 * ((1 + ratio) * Vmax * s292 * s359 / Km - Vmax * ratio * s546)
   with Km = 10.019 microMolar, ratio = 1.7299, Vmax = 3.67 per sec
   GO:0032027, KEGG R03150
98. F2-6.2.1: MLC [cytosol] (s359) + MLCK.2Ca_super_2_plus__endsuper_.CaM <=> MLCK.2Ca_super_2_plus__endsuper_.CaM.MLC [cytosol] (s526)
   rate = c1 * ((1 + ratio) * Vmax * s293 * s359 / Km - Vmax * ratio * s526)
   with Km = 10.019 microMolar, ratio = 1.7299, Vmax = 3.67 per sec
   GO:0032027, KEGG R03150
99. F2-6.3.1: MLC [cytosol] (s359) + MLCK.3Ca_super_2_plus__endsuper_.CaM <=> MLCK.3Ca_super_2_plus__endsuper_.CaM.MLC [cytosol] (s512)
   rate = c1 * ((1 + ratio) * Vmax * s294 * s359 / Km - Vmax * ratio * s512)
   with Km = 10.019 microMolar, ratio = 1.7299, Vmax = 3.67 per sec
   GO:0032027, KEGG R03150
100. F2-6.4.1: MLC [cytosol] (s359) + MLCK.4Ca_super_2_plus__endsuper_.CaM <=> MLCK.4Ca_super_2_plus__endsuper_.CaM.MLC [cytosol] (s506)
   rate = c1 * ((1 + ratio) * Vmax * s295 * s359 / Km - Vmax * ratio * s506)
   with Km = 10.019 microMolar, ratio = 1.7299, Vmax = 3.67 per sec
   GO:0032027, KEGG R03150
101. F2-6.4.2: MLCK.4Ca_super_2_plus__endsuper_.CaM.MLC [cytosol] (s506) => MLC [cytosol] (s360) + MLCK.4Ca_super_2_plus__endsuper_.CaM
   rate = c1 * Vmax * s506
   with Vmax = 3.67 per sec
   EC 2.7.11.18, KEGG R03150, GO:0004687
102. F2-5.4.2: MLCK.4Ca_super_2_plus__endsuper_.CaM.MLC [cytosol] (s513) => MLC [cytosol] (s359) + MLCK.4Ca_super_2_plus__endsuper_.CaM
   rate = c1 * Vmax * s513
   with Vmax = 3.67 per sec
   EC 2.7.11.18, KEGG R03150, GO:0004687
103. F2-6.3.2: MLCK.3Ca_super_2_plus__endsuper_.CaM.MLC [cytosol] (s512) => MLC [cytosol] (s360) + MLCK.3Ca_super_2_plus__endsuper_.CaM
   rate = c1 * Vmax * s512
   with Vmax = 3.67 per sec
   EC 2.7.11.18, KEGG R03150, GO:0004687
104. F2-5.3.2: MLCK.3Ca_super_2_plus__endsuper_.CaM.MLC [cytosol] (s520) => MLC [cytosol] (s359) + MLCK.3Ca_super_2_plus__endsuper_.CaM
   rate = c1 * Vmax * s520
   with Vmax = 3.67 per sec
   EC 2.7.11.18, KEGG R03150, GO:0004687
105. F2-6.2.2: MLCK.2Ca_super_2_plus__endsuper_.CaM.MLC [cytosol] (s526) => MLC [cytosol] (s360) + MLCK.2Ca_super_2_plus__endsuper_.CaM
   rate = c1 * Vmax * s526
   with Vmax = 3.67 per sec
   EC 2.7.11.18, KEGG R03150, GO:0004687
106. F2-5.2.2: MLCK.2Ca_super_2_plus__endsuper_.CaM.MLC [cytosol] (s539) => MLC [cytosol] (s359) + MLCK.2Ca_super_2_plus__endsuper_.CaM
   rate = c1 * Vmax * s539
   with Vmax = 3.67 per sec
   EC 2.7.11.18, KEGG R03150, GO:0004687
107. F2-6.1.2: MLCK.Ca_super_2_plus__endsuper_.CaM.MLC [cytosol] (s546) => MLC [cytosol] (s360) + MLCK.Ca_super_2_plus__endsuper_.CaM
   rate = c1 * Vmax * s546
   with Vmax = 3.67 per sec
   EC 2.7.11.18, KEGG R03150, GO:0004687
108. F2-5.1.2: MLCK.Ca_super_2_plus__endsuper_.CaM.MLC [cytosol] (s551) => MLC [cytosol] (s359) + MLCK.Ca_super_2_plus__endsuper_.CaM
   rate = c1 * Vmax * s551
   with Vmax = 3.67 per sec
   EC 2.7.11.18, KEGG R03150, GO:0004687
109. D3-3: Ca_super_2_plus__endsuper_ ext <=> Ca_super_2_plus__endsuper_
   modifier: Ca_super_2_plus__endsuper_ ext leak (raises the rate)
   rate = c1 * g * s556 * (s267 - s135)
   with g = 0.01 per uM per sec
   GO:0006816
110. D3-2: Ca_super_2_plus__endsuper_ store <=> Ca_super_2_plus__endsuper_
   modifier: Ca_super_2_plus__endsuper_ int leak (raises the rate)
   rate = c1 * g * s557 * (s172 - s135)
   with g = 0.01 per uM per sec
   GO:0006816

Events
- event_0000001: when time >= 300, set s2 = 0.01

This is Maeda2006_MyosinPhosphorylation (BioModels BIOMD0000000088).

Organism: Homo sapiens
Publication: PMID 16923126
Annotated as: KEGG hsa04810, GO:0035023, GO:0030036

The model reproduces Fig 2B, D, F, and 2H. The dynamics correspond to a stimulus of 1 U/ml of thrombin which is equal to 0.01 uM. Phosphorylated MLC is the sum of pMLC (s359) and ppMLC (s360). A slight discrepancy in peak values of species between the figure in the paper and simulation result might be due to different initial conditions in the two sets. The model was successfully tested on MathSBML. It is possible to simulate the model on other software that do not support "Events" at this time by removing the "listOfEvents" and substituting a value of 0.01 for thrombin (s2). This does not change the model very much. With the latter format, the model was also successfully tested on Copasi. (part 2 of 2)